AAA biosynthesis and import pathway in E
Post-transcriptional regulation of aromatic amino acid metabolism by GcvB small RNA in Escherichia coli. Takeshi Kanda, et al. Microbiol Spectr. 2025 Mar;13(3). PMC11878033, F1

Schematic representation of AAA biosynthesis and import pathway in E. coli. The proteins whose expression is directly regulated by GcvB are highlighted in yellow
